Organism: Homo sapiens

Steps in order:

Step 1. HCMV Binds Host Cell Receptor - Endocytic Pathway
Equation: HCMV Mature Virion [extracellular region] + HCMV Host Cell Receptors [plasma membrane] + HSPG [plasma membrane] -> Enveloped HCMV Virion Bound to Entry Mediator [extracellular region]
Viral attachment and penetration of Human Cytomegalovirus (HCMV) occurs either via direct HCMV fusion with the cell membrane or via endocytosis. The endocytic mechanism occurs with cell types including endothelial and epithelial cells, where the pentameric viral protein complex, gH:gL:p128:p130:p131A, facilitates entry.
Where:
  HCMV Mature Virion = complex of HCMV Tegumented Virion, gH:gL:gO (gCIII), gB Homodimer, gH:gL:UL128:UL130:UL131A, gM:gN
  HCMV Tegumented Virion = complex of UL71, UL36, 220 IRS1(1-847), UL84, 15 UL26, 220 TRS1, UL79, 1500 UL32, UL99, UL54, 240 UL47:UL48, UL83, 2 UL96, UL97, 750 RIR1(1-906), UL76, US23, HCMV C Capsid, UL24, UL112/UL113, UL43, 100 UL88, UL82, US22, UL103, 350 UL25, UL44, 200 UL94, UL38, 60 CVC1:CVC2, UL23, 80 UL35, UL69
  UL47:UL48 = complex of UL47, UL48
  HCMV C Capsid = complex of vRNA-2 (RNA4.9), 12 UL104, 960 SCP, vRNA-1 (RNA4.9), 960 UL32, 320 TR2:TR1, 955 MCP, Human herpesvirus 5 Genome - Merlin Strain (AY446894) (DNA)
  TR2:TR1 = complex of TRX1, 2 TRX2
  CVC1:CVC2 = complex of CVC2, CVC1
  gH:gL:gO (gCIII) = complex of gH, UL74, gL
  gB Homodimer = complex of GB_HCMVM(25-460), GB_HCMVM(461-907)
  gH:gL:UL128:UL130:UL131A = complex of gH, UL130, gL, UL131A
  gM:gN = complex of gN, gM
  HCMV Host Cell Receptors = any of ITGB1, EGFR
  HSPG = heparan sulfate proteoglycan
  Enveloped HCMV Virion Bound to Entry Mediator = complex of HCMV Tegumented Virion, gH:gL:gO (gCIII), HCMV Host Cell Receptors, gB Homodimer, HSPG, gH:gL:UL128:UL130:UL131A, gM:gN
PMID: 16140760, 21690215, 22174689, 18203656
Next: step 2

Step 2. Endocytic Uptake of HCMV Virion
Equation: Enveloped HCMV Virion Bound to Entry Mediator [extracellular region] -> gM:gN [endosome membrane] + gB Homodimer [endosome membrane] + gH:gL:UL128:UL130:UL131A [endosome membrane] + gH:gL:gO (gCIII) [endosome membrane] + HCMV Tegumented Virion [viral tegument] + HCMV Host Cell Receptors [endosome membrane] + HSPG [plasma membrane]
Once the pentameric viral protein complex, gH:gL:p128:p130:p131A, facilitates attchment of the Human Cytomegalovirus (HCMV) endocytic uptake allows the virion to enter epithelial and endothelial cells. The virion is released from the endocytic vesicle by low-pH-dependent fusion of the virion coat with endosomes membrane.
Next: step 5

Step 3. HCMV Binds to the Host Cell via heparan sulfate proteoglycans (HSPG)
Equation: HCMV Mature Virion without pentameric complex [extracellular region] + HCMV Host Cell Receptors [plasma membrane] + HSPG [plasma membrane] -> Enveloped HCMV Virion without Pentameric Complex Bound to Entry Mediator [extracellular region]
Viral attachment and penetration of Human Cytomegalovirus (HCMV) occurs either via direct HCMV fusion with the cell membrane or via endocytosis. The endocytic mechanism occurs with cell types including endothelial and epithelial cells, where the pentameric viral protein complex, gH:gL:p128:p130:p131A, facilitates entry.
Where:
  HCMV Mature Virion without pentameric complex = complex of UL132, RL10, RL11, HCMV Tegumented Virion, gH:gL:gO (gCIII), gB Homodimer, gM:gN
  Enveloped HCMV Virion without Pentameric Complex Bound to Entry Mediator = complex of UL132, RL10, RL11, HCMV Tegumented Virion, gH:gL:gO (gCIII), HCMV Host Cell Receptors, gB Homodimer, HSPG, gM:gN
PMID: 16140760, 21690215, 18203656
Next: step 4

Step 4. Fusion of HCMV Envelope with Plasma Membrane
Equation: Enveloped HCMV Virion without Pentameric Complex Bound to Entry Mediator [extracellular region] -> gB Homodimer [plasma membrane] + gH:gL:gO (gCIII) [plasma membrane] + RL11 [plasma membrane] + HCMV Tegumented Virion [viral tegument] + gM:gN [plasma membrane] + RL10 [plasma membrane] + UL132 [plasma membrane] + HCMV Host Cell Receptors [plasma membrane] + HSPG [plasma membrane]
Once Human cytomegalovirus (HCMV) initial attachs to cell surface heparan sulfate proteoglycans (HSPGs), the virus fuses with thecell membrane.
Next: step 5

Step 5. Viral UL47:UL48 Proteins Bind HCMV Tegumented Virion to Host Microtuble and Dynein complexs
Equation: HCMV Tegumented Virion [viral tegument] + Microtubule [cytosol] + Dynein complex [cytosol] -> HCMV Tegmented Capsid:Dynein:Microtubule [cytoplasm]
Catalyst: HCMV Tegumented Virion [viral tegument], microtubule binding (active unit: UL47:UL48)
Tegument proteins help deliver the Human Cytomegalovirus (HCMV) genome-containing capsid to the nucleus during the viral entry process. Signals initiated upon receptor binding induce cellular antiviral responses but may also prime the cell for subsequent events during viral entry. The Capsid-associated tegument proteins UL47 and UL48 (and perhaps pp150) direct capsids along microtubules (MTs) toward nuclear pore complexes driven by cellular motor proteins such as dynein.
Where:
  Microtubule = complex of 13 Microtubule protofilament
  Dynein complex = complex of 2 DLCs, 2 DLIs, DHC dimer, 2 DICs
  DLCs = any of DYNLL1, DYNLL2
  DLIs = any of DYNC1LI2, DYNC1LI1
  DHC dimer = complex of 2 DYNC1H1
  DICs = any of DYNC1I1, DYNC1I2
  HCMV Tegmented Capsid:Dynein:Microtubule = complex of HCMV Tegumented Virion, Microtubule, Dynein complex
PMID: 18842724, 18203656, 12857923
Next: step 6

Step 6. HCMV Nuclear Pore Docking
Equation: HCMV Tegmented Capsid:Dynein:Microtubule [cytoplasm] + Nuclear Pore Complex (NPC) [nuclear envelope] -> HCMV Tegument Proteins [viral tegument] + HCMV Capsid:Nuclear Pore Complex [nuclear envelope] + Microtubule [cytosol] + Dynein complex [cytosol]
Virion capsids eventually dissociate from microtubules, dock at nuclear pores, and release their DNA into the nucleus. The role of tegument proteins in this process is implicated but has not been described in detail.
Where:
  Nuclear Pore Complex (NPC) = complex of 16 NUP210, 32 Nup107-160 complex, 32 Nup62 Complex, 32 Nup93 complex, 16 Tpr, 16 POM121, 32 Nup50, 8 Nup153, 8 AAAS(1-546), 8 Nup214, 48 RAE1, 8 NUP98, 16 Nup188, 8 RANBP2, 16 NUPL2 (NUP42), 32 NDC1, 32 Nup88, 16 SEH1L-2
  Nup107-160 complex = complex of Nup107, SEC13, NUP98-5, Nup37, Nup133, SEH1L-1, Nup85, Nup160, Nup43
  Nup62 Complex = complex of Nup62, Nup54, NUP58
  NUP58 = any of NUP58-1, NUP58-2
  Nup93 complex = complex of Nup93, NUP35, Nup205, Nup155
  POM121 = any of POM121, POM121C
  NUP98 = any of NUP98-4, NUP98-3
  HCMV Tegument Proteins = complex of UL71, UL36, 220 IRS1(1-847), UL84, 15 UL26, 220 TRS1, UL79, 1500 UL32, UL99, UL54, 240 UL47:UL48, UL83, 2 UL96, UL97, 750 RIR1(1-906), UL76, US23, UL24, UL112/UL113, UL43, 100 UL88, UL82, US22, UL103, 350 UL25, UL44, 200 UL94, UL38, 60 CVC1:CVC2, UL23, 80 UL35, UL69
  HCMV Capsid:Nuclear Pore Complex = complex of HCMV C Capsid, Nuclear Pore Complex (NPC)
PMID: 18535146
Next: step 7

Step 7. Transport of HCMV DNA Into the Nucleus
Equation: HCMV Capsid:Nuclear Pore Complex [nuclear envelope] -> HCMV C Capsid Proteins [viral capsid] + Nuclear Pore Complex (NPC) [nuclear envelope] + Human herpesvirus 5 Genome - Merlin Strain (AY446894) (DNA) [nucleoplasm]
Activated by: Nuclear Pore Complex (NPC) [nuclear envelope]
After the Human Cytomegalovirus (HCMV) capsid docks at the nuclear pore complex the HCMV genome containing capsid is transported into the nucleus.
Where:
  HCMV C Capsid Proteins = complex of vRNA-2 (RNA4.9), 12 UL104, 960 SCP, vRNA-1 (RNA4.9), 960 UL32, 320 TR2:TR1, 955 MCP
PMID: 18535146
Next: step 8, step 10

Step 8. Latent Transcriptinally Repressed HCMV Genome
Equation: PRC2 (EZH2) Core + Daxx:PML + CBX1 + Core histone octamer + Human herpesvirus 5 Genome - Merlin Strain (AY446894) (DNA) -> Latent Transcriptionally Repressed HCMV Genome
Compartment: nucleoplasm
Activated by: HDAC3-containing complex
Inhibited by: UL111A | vRNA-2 (RNA4.9) | US28 | UL138 | TRIM28 | UL133
Cells infected by with the Human Cytomegalovirus (HCMV) have two potential fates once the HCMV genome enters the nucleus. In contrast, in a latent infection the lytic transcription programme of HCMV is effectively suppressed and the cells undergo latent infection. The suppression of viral lytic gene expression observed during latency is the result from the cells inability to support robust viral immediate early (IE) gene expression; crucial genes responsible for driving the lytic cycle. The repression of IE gene expression results from specific post-translational modifications of histones associated with the viral major immediate early promoter (MIEP). The histone modifications present on the MIEP impart a repressive chromatin structure preventing transcriptional activity.
In an active infection there is extensive viral gene expression, viral DNA replication and release of progeny virus.
Where:
  PRC2 (EZH2) Core = complex of EED, EZH2, RBBP4,7, SUZ12
  RBBP4,7 = any of RBBP4, RBBP7
  Daxx:PML = complex of DAXX, PML
  Core histone octamer = complex of Histone H3:H4 tetramer, 2 Histone H2A:H2B
  Histone H3:H4 tetramer = complex of 2 HIST1H4 (H4C1), 2 Replicative histone H3
  Replicative histone H3 = any of HIST1H3A (H3C1), HIST2H3A (H3C15)
  Histone H2A:H2B = complex of Histone H2B, Histone H2A
  Histone H2B = any of Histone HIST1H2B, HIST2H2BE, HIST2H2BF, HIST3H2BB
  Histone HIST1H2B = any of HIST1H2BA (H2BC1), HIST1H2BB (H2BC3), HIST1H2BC (H2BC4), HIST1H2BD (H2BC5), HIST1H2BH (H2BC9), HIST1H2BJ, HIST1H2BK, HIST1H2BL, HIST1H2BM, HIST1H2BN, HIST1H2BO
  Histone H2A = any of Histone HIST1H2A, Histone HIST2H2A, HIST3H2A
  Histone HIST1H2A = any of HIST1H2AA (H2AC1), HIST1H2AB (H2AC4), HIST1H2AC (H2AC6), HIST1H2AD (H2AC7), HIST1H2AG, HIST1H2AH, HIST1H2AJ
  Histone HIST2H2A = any of HIST2H2AA3, HIST2H2AB, HIST2H2AC
  Latent Transcriptionally Repressed HCMV Genome = complex of PRC2 (EZH2) Core, Daxx:PML, CBX1, Core histone octamer, Human herpesvirus 5 Genome - Merlin Strain (AY446894) (DNA)
  HDAC3-containing complex = complex of GPS2, TBL1X, Ins(1,4,5,6)P4, HDAC3, TBL1XR1, NCOR1, NCOR2
  Ins(1,4,5,6)P4 = 1D-myo-inositol 1,4,5,6-tetrakisphosphate(8-)
  NCOR1, NCOR2 = any of NCOR1, NCOR2
PMID: 19682613, 26572645, 30761409, 30360396, 27501258
Next: step 9

Step 9. Activation of Latent HCMV Genome
Equation: Latent Transcriptionally Repressed HCMV Genome + Ac-CoA -> PRC2 (EZH2) Core + Transcriptionally Active HCMV Genome + CoA + Daxx:PML + CBX1
Compartment: nucleoplasm
A cell containing a repressed or latent Human Cytomegalovirus (HCMV) genome sits quietly carrying on its normal cellular functions. The HCMV silenced HCMV geneome can be activated by a number of celluar events or state changes. Reactivation of HCMV lytic infection is correlated to changes in histone modifications around the MIEP promoter resulting in a new chromatin structure conducive to transcriptional activity. These changes are intimately linked with cell differentiation, a phenomenon known to reactivate latent virus in vivo.
Where:
  Ac-CoA = acetyl-CoA(4-)
  Transcriptionally Active HCMV Genome = complex of Acetylated core histone octamer, Human herpesvirus 5 Genome - Merlin Strain (AY446894) (DNA)
  Acetylated core histone octamer = complex of Acetylated histone H3:H4 tetramer, 2 Acetylated histone H2A:H2B
  Acetylated histone H3:H4 tetramer = complex of 2 AcK-HIST1H4, 2 AcK(5,15,19,24)-histone H3
  AcK-HIST1H4 = any of AcK6-HIST1H4 (H4C1), AcK9-HIST1H4 (H4C1), AcK17-HIST1H4 (H4C1)
  AcK6-HIST1H4 (H4C1): with N6-acetyl-L-lysine at 6
  AcK9-HIST1H4 (H4C1): with N6-acetyl-L-lysine at 9
  AcK17-HIST1H4 (H4C1): with N6-acetyl-L-lysine at 17
  AcK(5,15,19,24)-histone H3 = any of AcK(5,15,19,24)-HIST1H3A, AcK(5,15,19,24)-HIST2H3A
  AcK(5,15,19,24)-HIST1H3A = any of Histone H3a (H3C1) {N6-acetyl-L-lysine at 5}, Histone H3a (H3C1) {N6-acetyl-L-lysine at 15}, Histone H3a (H3C1) {N6-acetyl-L-lysine at 16}, Histone H3a (H3C1) {N6-acetyl-L-lysine at 24}
  AcK(5,15,19,24)-HIST2H3A = any of AcK5-HIST2H3A (H3C15), Ack15-HIST2H3A (H3C15), AcK19-HIST2H3A (H3C15), AcK24-HIST2H3A (H3C15)
  AcK5-HIST2H3A (H3C15): with N6-acetyl-L-lysine at 5
  Ack15-HIST2H3A (H3C15): with N6-acetyl-L-lysine at 15
  AcK19-HIST2H3A (H3C15): with N6-acetyl-L-lysine at 19
  AcK24-HIST2H3A (H3C15): with N6-acetyl-L-lysine at 24
  Acetylated histone H2A:H2B = complex of AcK(6,13,16,21)- histone H2B, AcK-histone H2A
  AcK(6,13,16,21)- histone H2B = any of AcK(6,13,16,21)-histone HIST1H2B, AcK(6,13,16,21)-HIST2H2BE, AcK(6,13,16,21)-HIST2H2BF, AcK(6,13,16,21)-HIST3H2BB
  AcK(6,13,16,21)-histone HIST1H2B = any of AcK(7,14,17,22)-HIST1H2BA, AcK(6,13,16,21)-HIST1H2BB, AcK(6,13,16,21)-HIST1H2BC, AcK(6,13,16,21)-HIST1H2BD, AcK(6,13,16,21)-HIST1H2BH, AcK(6,13,16,21)-HIST1H2BJ, AcK(6,13,16,21)-HIST1H2BK, AcK(6,13,16,21)-HIST1H2BL, AcK(6,13,16,21)-HIST1H2BM, AcK(6,13,16,21)-HIST1H2BN, AcK(6,13,16,21)-HIST1H2BO
  AcK(7,14,17,22)-HIST1H2BA = any of AcK22-HIST1H2BA (H2BC1), AcK17-HIST1H2BA (H2BC1), AcK14-HIST1H2BA (H2BC1), AcK7-HIST1H2BA (H2BC1)
  AcK22-HIST1H2BA (H2BC1): with N6-acetyl-L-lysine at 22
  AcK17-HIST1H2BA (H2BC1): with N6-acetyl-L-lysine at 17
  AcK14-HIST1H2BA (H2BC1): with N6-acetyl-L-lysine at 14
  AcK7-HIST1H2BA (H2BC1): with N6-acetyl-L-lysine at 7
  AcK(6,13,16,21)-HIST1H2BB = any of AcK6-HIST1H2BB (H2BC3), AcK13-HIST1H2BB (H2BC3), AcK16-HIST1H2BB (H2BC3), AcK21-HIST1H2BB (H2BC3)
  AcK6-HIST1H2BB (H2BC3): with N6-acetyl-L-lysine at 6
  AcK13-HIST1H2BB (H2BC3): with N6-acetyl-L-lysine at 13
  AcK16-HIST1H2BB (H2BC3): with N6-acetyl-L-lysine at 16
  AcK21-HIST1H2BB (H2BC3): with N6-acetyl-L-lysine at 21
  AcK(6,13,16,21)-HIST1H2BC = any of AcK6-HIST1H2BC (H2BC4), AcK13-HIST1H2BC (H2BC4), AcK16-HIST1H2BC (H2BC4), AcK21-HIST1H2BC (H2BC4)
  AcK6-HIST1H2BC (H2BC4): with N6-acetyl-L-lysine at 6
  AcK13-HIST1H2BC (H2BC4): with N6-acetyl-L-lysine at 13
  AcK16-HIST1H2BC (H2BC4): with N6-acetyl-L-lysine at 16
  AcK21-HIST1H2BC (H2BC4): with N6-acetyl-L-lysine at 21
  AcK(6,13,16,21)-HIST1H2BD = any of Histone H2B.b (H2BC5) {N6-acetyl-L-lysine at 6}, AcK13-HIST1H2BD (H2BC5), Histone H2B.b (H2BC5) {N6-acetyl-L-lysine at 16}, AcK21-HIST1H2BD (H2BC5)
  AcK13-HIST1H2BD (H2BC5): with N6-acetyl-L-lysine at 13
  AcK21-HIST1H2BD (H2BC5): with N6-acetyl-L-lysine at 21
  AcK(6,13,16,21)-HIST1H2BH = any of AcK6-HIST1H2BH (H2BC9), AcK13-HIST1H2BH (H2BC9), AcK16-HIST1H2BH (H2BC9), Histone H2B.j (H2BC9)
  AcK6-HIST1H2BH (H2BC9): with N6-acetyl-L-lysine at 6
  AcK13-HIST1H2BH (H2BC9): with N6-acetyl-L-lysine at 13
  AcK16-HIST1H2BH (H2BC9): with N6-acetyl-L-lysine at 16
  Histone H2B.j (H2BC9): with N6-acetyl-L-lysine at 21
  AcK(6,13,16,21)-HIST1H2BJ = any of AcK6-HIST1H2BJ, AcK13-HIST1H2BJ, Histone H2B.r, AcK21-HIST1H2BJ
  AcK6-HIST1H2BJ: with N6-acetyl-L-lysine at 6
  AcK13-HIST1H2BJ: with N6-acetyl-L-lysine at 13
  Histone H2B.r: with N6-acetyl-L-lysine at 16
  AcK21-HIST1H2BJ: with N6-acetyl-L-lysine at 21
  AcK(6,13,16,21)-HIST1H2BK = any of AcK6-HIST1H2BK, Histone H2B K, AcK16-HIST1H2BK, AcK21-HIST1H2BK
  AcK6-HIST1H2BK: with N6-acetyl-L-lysine at 6
  Histone H2B K: with N6-acetyl-L-lysine at 13
  AcK16-HIST1H2BK: with N6-acetyl-L-lysine at 16
  AcK21-HIST1H2BK: with N6-acetyl-L-lysine at 21
  AcK(6,13,16,21)-HIST1H2BL = any of AcK6-HIST1H2BL, AcK13-HIST1H2BL, AcK16-HIST1H2BL, AcK21-HIST1H2BL
  AcK6-HIST1H2BL: with N6-acetyl-L-lysine at 6
  AcK13-HIST1H2BL: with N6-acetyl-L-lysine at 13
  AcK16-HIST1H2BL: with N6-acetyl-L-lysine at 16
  AcK21-HIST1H2BL: with N6-acetyl-L-lysine at 21
  AcK(6,13,16,21)-HIST1H2BM = any of AcK6-HIST1H2BM, AcK13-HIST1H2BM, AcK16-HIST1H2BM, AcK21-HIST1H2BM
  AcK6-HIST1H2BM: with N6-acetyl-L-lysine at 6
  AcK13-HIST1H2BM: with N6-acetyl-L-lysine at 13
  AcK16-HIST1H2BM: with N6-acetyl-L-lysine at 16
  AcK21-HIST1H2BM: with N6-acetyl-L-lysine at 21
  AcK(6,13,16,21)-HIST1H2BN = any of AcK6-HIST1H2BN, AcK13-HIST1H2BN, AcK16-HIST1H2BN, AcK21-HIST1H2BN
  AcK6-HIST1H2BN: with N6-acetyl-L-lysine at 6
  AcK13-HIST1H2BN: with N6-acetyl-L-lysine at 13
  AcK16-HIST1H2BN: with N6-acetyl-L-lysine at 16
  AcK21-HIST1H2BN: with N6-acetyl-L-lysine at 21
  AcK(6,13,16,21)-HIST1H2BO = any of AcK6-HIST1H2BO, AcK13-HIST1H2BO, AcK16-HIST1H2BO, AcK21-HIST1H2BO
  AcK6-HIST1H2BO: with N6-acetyl-L-lysine at 6
  AcK13-HIST1H2BO: with N6-acetyl-L-lysine at 13
  AcK16-HIST1H2BO: with N6-acetyl-L-lysine at 16
  AcK21-HIST1H2BO: with N6-acetyl-L-lysine at 21
  AcK(6,13,16,21)-HIST2H2BE = any of AcK6-HIST2H2BE, AcK13-HIST2H2BE, Histone H2B.q, AcK21-HIST2H2BE
  AcK6-HIST2H2BE: with N6-acetyl-L-lysine at 6
  AcK13-HIST2H2BE: with N6-acetyl-L-lysine at 13
  Histone H2B.q: with N6-acetyl-L-lysine at 16
  AcK21-HIST2H2BE: with N6-acetyl-L-lysine at 21
  AcK(6,13,16,21)-HIST2H2BF = any of AcK6-HIST2H2BF, AcK13-HIST2H2BF, AcK16-HIST2H2BF, AcK21-HIST2H2BF
  AcK6-HIST2H2BF: with N6-acetyl-L-lysine at 6
  AcK13-HIST2H2BF: with N6-acetyl-L-lysine at 13
  AcK16-HIST2H2BF: with N6-acetyl-L-lysine at 16
  AcK21-HIST2H2BF: with N6-acetyl-L-lysine at 21
  AcK(6,13,16,21)-HIST3H2BB = any of AcK6-HIST3H2BB, AcK13-HIST3H2BB, AcK16-HIST3H2BB, AcK21-HIST3H2BB
  AcK6-HIST3H2BB: with N6-acetyl-L-lysine at 6
  AcK13-HIST3H2BB: with N6-acetyl-L-lysine at 13
  AcK16-HIST3H2BB: with N6-acetyl-L-lysine at 16
  AcK21-HIST3H2BB: with N6-acetyl-L-lysine at 21
  AcK-histone H2A = any of AcK-histone HIST1H2A, AcK-histone HIST2H2A, AcK-HIST3H2A
  AcK-histone HIST1H2A = any of Ack-HIST1H2AA (H2AC1), Ack-HIST1H2AB (H2AC4), Ack-HIST1H2AC (H2AC6), Ack-HIST1H2AD (H2AC7), Ack-HIST1H2AG, Ack-HIST1H2AH, Ack-HIST1H2AJ
  Ack-HIST1H2AA (H2AC1): with N6-acetyl-L-lysine
  Ack-HIST1H2AB (H2AC4): with N6-acetyl-L-lysine
  Ack-HIST1H2AC (H2AC6): with N6-acetyl-L-lysine
  Ack-HIST1H2AD (H2AC7): with N6-acetyl-L-lysine
  Ack-HIST1H2AG: with N6-acetyl-L-lysine
  Ack-HIST1H2AH: with N6-acetyl-L-lysine
  Ack-HIST1H2AJ: with N6-acetyl-L-lysine
  AcK-histone HIST2H2A = any of AcK-HIST2H2AA3, AcK-HIST2H2AB, AcK-HIST2H2AC
  AcK-HIST2H2AA3: with N6-acetyl-L-lysine
  AcK-HIST2H2AB: with N6-acetyl-L-lysine
  AcK-HIST2H2AC: with N6-acetyl-L-lysine
  AcK-HIST3H2A: with N6-acetyl-L-lysine
  CoA = coenzyme A(4-)
PMID: 19682613
Next: step 10

Step 10. Transcriptional Activation of the HCMV Genome
Equation: Acetylated core histone octamer + Human herpesvirus 5 Genome - Merlin Strain (AY446894) (DNA) -> Transcriptionally Active HCMV Genome
Compartment: nucleoplasm
Cells infected by with the human cytomegalovirus (HCMV) have two potential fates once the HCMV genome enters the nucleus. In an active infection there is extensive viral gene expression, viral DNA replication and release of progeny virus. In contrast, in a latent infection the lytic transcription programme of HCMV is effectively suppressed and the cells undergo latent infection. The suppression of viral lytic gene expression observed during latency is the result from the cells inability to support robust viral immediate early (IE) gene expression; crucial genes responsible for driving the lytic cycle. The repression of IE gene expression results from specific post-translational modifications of histones associated with the viral major immediate early promoter (MIEP). The histone modifications present on the MIEP impart a repressive chromatin structure preventing transcriptional activity.
PMID: 19682613, 26572645, 30761409, 28415052, 27501258
Next: step 11, step 12
Leads on, in another pathway, to: Late (L) Gene Expression

Step 11. Immediate Early (IE) Gene Expression
Equation: Transcriptionally Active HCMV Genome [nucleoplasm] -> TRS1 [cytosol] + UL36 [cytosol] + IRS1(1-847) [cytosol] + UL37 [cytosol] + US3 [cytosol] + UL123 [cytosol]
Activated by: CREB1 [nucleoplasm] | UL123 [nucleoplasm] | NFkB1 p50 [nucleoplasm] | UL122 [nucleoplasm]
Once the HCMV genome is delivered to the nucleus, IE gene expression ensues. RNA pol II transcription machinery transcribes IE as well as all other protein-coding and noncoding RNAs made from the HCMV genome. Regulation of viral gene expression occurs via two broad strategies: (1) viral as well as cellular factors that directly influence the transcription machinery by binding to promoter/enhancer elements directly (transcription factors) or through interactions with other proteins (adaptors) (2) viral factors that alter chromatin remodeling by regulating the opposing activities of histone acetyl transferases (HATs) acting together with demethylases and histone deacetylases (HDACs) and methylases. HDAC-dependent repression of viral IE gene expression, in particular, is a cell-intrinsic host defense mechanism that must be defused before productive replication can ensue. Epigenetic regulation is important in permissive cells, even though the viral genome does not take on a recognizable chromatin structure, and also during latency, where viral genomes take on an organized chromatin arrangement and viral HDAC inhibitors can drive reactivation.
Leads on, in another pathway, to: HCMV TRS1 binds PKR dimer

Step 12. Delayed Early (DE) Gene Expression
Equation: Transcriptionally Active HCMV Genome [nucleoplasm] -> US17 [cytosol] + RIR1(1-906) [cytosol] + US10 [cytosol] + US24 [cytosol] + US34A [cytosol] + US12 [cytosol] + UL119/UL118 [cytosol] + US34 [cytosol] + UL98 [cytosol] + UL96 [cytosol] + US20 [cytosol] + US16 [cytosol] + UL4 [cytosol] + US19 [cytosol] + UL44 [cytosol] + UL78 [cytosol] + UL5 [cytosol] + CVC2 [cytosol] + UL95 [cytosol] + US8 [cytosol] + UL32 [cytosol] + US22 [cytosol] + RL1 [cytosol] + UL13 [cytosol] + UL21A [cytosol] + UL34 [cytosol] + UL16 [cytosol] + UL26 [cytosol] + US9 [cytosol] + US11 [cytosol] + US30 [cytosol] + NEC2 [cytosol] + UL104 [cytosol] + SCP [cytosol] + UL112/UL113 [cytosol] + UL138 [cytosol] + UL38 [cytosol] + DBP(1-1235) [cytosol] + UL11 [cytosol] + US18 [cytosol] + US23 [cytosol] + US28 [cytosol] + UL27 [cytosol] + UL48 [cytosol] + US33A [cytosol] + UL114 [cytosol] + UL35 [cytosol] + US2 [cytosol] + UL84 [cytosol] + US26 [cytosol] + UL102 [cytosol] + UL124 [cytosol] + UL17 [cytosol] + DUT [cytosol] + US13 [cytosol] + NEC1 [cytosol] + UL97 [cytosol] + HELI [cytosol] + US14 [cytosol] + US27 [cytosol] + UL54 [cytosol]
Activated by: CREB1 [nucleoplasm] | ELK1 [nucleoplasm] | UL122 [nucleoplasm]
Following peak expression of major immediate early (MIE) regulatory proteins, the second class of early genes, delayed early (DE), become transcriptionally active independent of the host cell type. Although some DE gene products are produced in abundance from the start, most of the proteins and assorted miRNAs accumulate gradually. The DE period of viral replication continues until viral DNA synthesis initiates. DE genes are crucial for viral DNA synthesis and include several functions that become important later in infection for maturation and egress. Many DE genes have a substantial impact on replication when disrupted. DE gene products dispensable for replication in fibroblasts may contribute to modulation of the host cell and host animal response to infection. Several HCMV DE genes switch or add transcriptional start sites later in infection, which means that transcript levels represent the combined products of different kinetic classes of gene expression.
PMID: 18535146
Leads on, in another pathway, to: Late (L) Gene Expression

Members (85): AAAS, CBX1, CREB1, DAXX, DYNC1H1, DYNC1I1, DYNC1I2, DYNC1LI1, DYNC1LI2, DYNLL1, DYNLL2, EED, EGFR, ELK1, EZH2, GPS2, H2AC1, H2AC11, H2AC12, H2AC14, H2AC18, H2AC20, H2AC21, H2AC25, H2AC4, H2AC6, H2AC7, H2BC1, H2BC11, H2BC12, H2BC13, H2BC14, H2BC15, H2BC17, H2BC18, H2BC21, H2BC26, H2BC3, H2BC4, H2BC5, H2BC9, H3C1, H3C15, H4C1, HDAC3, ITGB1, NCOR1, NCOR2, NDC1, NFKB1, NUP107, NUP133, NUP153, NUP155, NUP160, NUP188, NUP205, NUP210, NUP214, NUP35, NUP37, NUP42, NUP43, NUP50, NUP54, NUP58, NUP62, NUP85, NUP88, NUP93, NUP98, PML, POM121, POM121C, RAE1, RANBP2, RBBP4, RBBP7, SEC13, SEH1L, SUZ12, TBL1X, TBL1XR1, TPR, TRIM28
Human herpesvirus 5 strain Merlin genes: CVC1, CVC2, DBP, DUT, HELI, IRS1, MCP, NEC1, NEC2, RIR1, RL1, RL10, RL11, SCP, TRS1, TRX1, TRX2, UL102, UL103, UL104, UL11, UL111A, UL112/UL113, UL114, UL119/UL118, UL122, UL123, UL124, UL13, UL130, UL131A, UL132, UL133, UL138, UL16, UL17, UL21A, UL23, UL24, UL25, UL26, UL27, UL32, UL34, UL35, UL36, UL37, UL38, UL4, UL43, UL44, UL47, UL48, UL5, UL54, UL69, UL71, UL74, UL76, UL78, UL79, UL82, UL83, UL84, UL88, UL94, UL95, UL96, UL97, UL98, UL99, US10, US11, US12, US13, US14, US16, US17, US18, US19, US2, US20, US22, US23, US24, US26, US27, US28, US3, US30, US33A, US34, US34A, US8, US9, gB, gH, gL, gM, gN
Human betaherpesvirus 5 genes: AY446894, RNA4.9

Pathway: HCMV Early Events
Reactome R-HSA-9609690; GO: viral life cycle (GO:0019058)

Part of: HCMV Infection

Once in the cytoplasm the capsid and tegument proteins are free to interact with host proteins. The capsid travels to the nucleus, where the genome is delivered and circularized. Tegument proteins regulate host cell responses and initiate the expression of viral I immediate early genes. This is followed by the expression of delayed early genes.
PMID: 21483467, 25327590, 25894764